Left side:
- 1-hexadecanoyl-2-(4Z,7Z,10Z,13Z,16Z,19Z-docosahexaenoyl)-sn-glycero-3-phosphoethanolamine [1-hexadecanoyl-2-(4Z,7Z,10Z,13Z,16Z,19Z-docosahexaenoyl)-sn-glycero-3-phosphoethanolamine zwitterion]: CHEBI:78261; formula C43H74NO8P, charge 0; SMILES CC/C=C\C/C=C\C/C=C\C/C=C\C/C=C\C/C=C\CCC(=O)O[C@H](COC(=O)CCCCCCCCCCCCCCC)COP(=O)([O-])OCC[NH3+]
- S-adenosyl-L-methionine [S-adenosyl-L-methionine zwitterion]: CHEBI:59789; formula C15H23N6O5S, charge 1; SMILES C[S+](CC[C@H]([NH3+])C(=O)[O-])C[C@H]1O[C@@H](n2cnc3c(N)ncnc32)[C@H](O)[C@@H]1O
Right side:
- 1-hexadecanoyl-2-(4Z,7Z,10Z,13Z,16Z,19Z-docosahexaenoyl)-sn-glycero-3-phospho-N-methylethanolamine [1-hexadecanoyl-2-(4Z,7Z,10Z,13Z,16Z,19Z-docosahexaenoyl)-sn-glycero-3-phospho-N-methylethanolamine zwitterion]: CHEBI:189861; formula C44H76NO8P, charge 0; SMILES CC/C=C\C/C=C\C/C=C\C/C=C\C/C=C\C/C=C\CCC(=O)O[C@H](COC(=O)CCCCCCCCCCCCCCC)COP(=O)([O-])OCC[NH2+]C
- S-adenosyl-L-homocysteine [S-adenosyl-L-homocysteine zwitterion]: CHEBI:57856; formula C14H20N6O5S, charge 0; SMILES Nc1ncnc2c1ncn2[C@@H]1O[C@H](CSCC[C@H]([NH3+])C(=O)[O-])[C@@H](O)[C@H]1O
- H(+) [hydron]: CHEBI:15378; formula H, charge 1; SMILES [H+]
Reaction SMILES (left to right): CC/C=C\C/C=C\C/C=C\C/C=C\C/C=C\C/C=C\CCC(=O)O[C@H](COC(=O)CCCCCCCCCCCCCCC)COP(=O)([O-])OCC[NH3+].C[S+](CC[C@H]([NH3+])C(=O)[O-])C[C@H]1O[C@@H](N2C=NC3=C2N=CN=C3N)[C@H](O)[C@@H]1O>>CC/C=C\C/C=C\C/C=C\C/C=C\C/C=C\C/C=C\CCC(=O)O[C@H](COC(=O)CCCCCCCCCCCCCCC)COP(=O)([O-])OCC[NH2+]C.NC1=NC=NC2=C1N=CN2[C@@H]1O[C@H](CSCC[C@H]([NH3+])C(=O)[O-])[C@@H](O)[C@H]1O.[H+]
Status: approved, chemically balanced.

Enzymes curated in Swiss-Prot (4 proteins, 4 organisms):
- Bos taurus (Bovine): PEMT, Phosphatidylethanolamine N-methyltransferase (Q7YRH6; physiological direction left-to-right; by similarity)
- Homo sapiens (Human): PEMT, Phosphatidylethanolamine N-methyltransferase (Q9UBM1; physiological direction left-to-right; by similarity)
- Mus musculus (Mouse): Pemt, Phosphatidylethanolamine N-methyltransferase (Q61907; physiological direction left-to-right; by similarity)
- Rattus norvegicus (Rat): Pemt, Phosphatidylethanolamine N-methyltransferase (Q08388; physiological direction left-to-right; curator inference; PMID:3182818)

Literature: PMID:3182818

These participants make up RHEA:70763: 1-hexadecanoyl-2-(4Z,7Z,10Z,13Z,16Z,19Z-docosahexaenoyl)-sn-glycero-3-phosphoethanolamine + S-adenosyl-L-methionine = 1-hexadecanoyl-2-(4Z,7Z,10Z,13Z,16Z,19Z-docosahexaenoyl)-sn-glycero-3-phospho-N-methylethanolamine + S-adenosyl-L-homocysteine + H(+)
Gene Ontology function: GO:0004608 phosphatidylethanolamine N-methyltransferase activity
Specific form of: a 1,2-diacyl-sn-glycero-3-phosphoethanolamine + S-adenosyl-L-methionine = a 1,2-diacyl-sn-glycero-3-phospho-N-methylethanolamine + S-adenosyl-L-homocysteine + H(+) (RHEA:11164)
